MNXR99808: Beta-N-acetylglucosaminylglycopeptide beta-1,4-galactosyltransferase, Golgi

Reaction: UDP (MNXM1102128) + Keratan sulfate I biosynthesis, precursor 33 (MNXM11971) = UDP-alpha-D-galactose (MNXM1104754) + Keratan sulfate I biosynthesis, precursor 32 (MNXM11970)
Not balanced or not checked.
Compounds:
- UDP (MNXM1102128; chebi:58223), C9H11N2O12P2, charge -3, SMILES O=C1C=CN([C@@H]2O[C@H](COP(=O)([O-])OP(=O)([O-])[O-])[C@@H](O)[C@H]2O)C(=O)N1
- Keratan sulfate I biosynthesis, precursor 33 (MNXM11971; biggM:ksi_pre33)
- UDP-alpha-D-galactose (MNXM1104754; chebi:66914), C15H22N2O17P2, charge -2, SMILES O=C1C=CN([C@@H]2O[C@H](COP(=O)([O-])OP(=O)([O-])O[C@H]3O[C@H](CO)[C@H](O)[C@H](O)[C@H]3O)[C@@H](O)[C@H]2O)C(=O)N1
- Keratan sulfate I biosynthesis, precursor 32 (MNXM11970; biggM:ksi_pre32)

The same reaction in each source database:
- BiGG G14T16g (Beta-N-acetylglucosaminylglycopeptide beta-1,4-galactosyltransferase, Golgi): H+ + Keratan sulfate I biosynthesis, precursor 33 + UDP C9H11N2O12P2 = UDPgalactose + Keratan sulfate I biosynthesis, precursor 32
